Pathway figure: CYP51 as drug targets for fungi and protozoan parasites: past, present and future
Paper: CYP51 as drug targets for fungi and protozoan parasites: past, present and future. Galina I. Lepesheva, et al. Parasitology. 2018 Dec;145(14):1820-1836. PMC6185833, F1

Caption: The pathway involves multiple (>30) steps, beginning with the condensation of acetyl-CoA molecules that serve as initial building blocks, and proceeds to squalene, which then forms epoxide and cyclizes into the triterpene sterol skeleton (cycloartenol or lanosterol). These precursors are further modified to produce cholesterol, ergosterol, or sitosterol, which are the major membrane sterols in humans, fungi/protozoa, and plants, respectively. The CYP51 reaction occurs either immediately or soon after squalene cyclization. The 14α-methyl group of the substrate (lanosterol, 24,25-dihydrolanosterol, eburicol, obtusifoliol, and/or C4-norlanosterol) is converted into the alcohol, then into the aldehyde derivative and finally is removed as formic acid with the introduction of the Δ14–15 double bond into the sterol core. The CYP51 reaction includes three consecutive cytochrome P450 catalytic cycles, consuming three molecules of oxygen, 6 electrons and 6 protons. Detailed description of other reactions of the pathway can be found in . Inset: Sterol molecules are incorporated into membranes with the 3β-OH facing the water interface and the side chain extending into the hydrophobic core to interact with fatty acyl chains of phospholipids and proteins.
